Organism: Homo sapiens

Subunits:
Amyloid beta A4 precursor protein-binding family A member 1 (APBA1, UniProt Q02410). Putative function in synaptic vesicle exocytosis by binding to Munc18-1, an essential component of the synaptic vesicle exocytotic machinery. May modulate processing of the beta-amyloid precursor protein (APP) and hence formation of beta-APP.
Peripheral plasma membrane protein CASK (CASK, UniProt O14936), EC 2.7.11.1. Multidomain scaffolding protein with a role in synaptic transmembrane protein anchoring and ion channel trafficking. Contributes to neural development and regulation of gene expression via interaction with the transcription factor TRB1. Binds to cell-surface proteins, including amyloid precursor protein, neurexins and syndecans. May mediate a link between the extracellular matrix and the actin cytoskeleton via its interaction with syndecan and with the actin/spectrin-binding protein 4.1
Protein lin-7 homolog C (LIN7C, UniProt Q9NUP9). Plays a role in establishing and maintaining the asymmetric distribution of channels and receptors at the plasma membrane of polarized cells. Forms membrane-associated multiprotein complexes that may regulate delivery and recycling of proteins to the correct membrane domains. The tripartite complex composed of LIN7 (LIN7A, LIN7B or LIN7C), CASK and APBA1 may have the potential to couple synaptic vesicle exocytosis to cell adhesion in brain. Ensures the proper localization of GRIN2B (subunit 2B of the NMDA receptor) to neuronal postsynaptic density and may function in localizing synaptic vesicles at synapses where it is recruited by beta-catenin and cadherin. Required to localize Kir2 channels, GABA transporter (SLC6A12) and EGFR/ERBB1, ERBB2, ERBB3 and ERBB4 to the basolateral membrane of epithelial cells

Enzyme or complex: CASK-LIN7C-APBA1 complex